iCHOv1: COA SYNTHESIS
Organism: Cricetulus griseus
18 reactions and 7 genes.

1. Pyrophasphatase (dephospho-CoA, extracellular), EC 3.6.1.9
   Dephospho-CoA + H2O -> AMP + 2 H+ + Pantetheine 4'-phosphate  (extracellular space)
   KEGG R03036; MetaNetX MNXR97763

2. Phosphatase, Extracellular, EC 3.1.3.-
   H2O + Pantetheine 4'-phosphate -> Phosphate + Pantetheine  (extracellular space)
   KEGG R10748; MetaNetX MNXR102343

3. Pantothenate kinase, EC 2.7.1.33
   ATP + (R)-Pantothenate -> D-4'-Phosphopantothenate + ADP + H+  (cytosol)
   Genes: Pank4 or Pank1 or Pank3
   Rhea 16376, 16375; KEGG R03018; MetaNetX MNXR103050

4. 4'-Phosphopantothenate:L-cysteine ligase, EC 6.3.2.5
   D-4'-Phosphopantothenate + ATP + L-Cysteine -> N-((R)-4-Phosphopantothenoyl)-L-cysteine + AMP + H+ + Diphosphate  (cytosol)
   Genes: Ppcs
   Rhea 25157, 25156; KEGG R04230; MetaNetX MNXR103120

5. Phosphopantothenoylcysteine decarboxylase, EC 4.1.1.36
   N-((R)-4-Phosphopantothenoyl)-L-cysteine + H+ -> CO2 + Pantetheine 4'-phosphate  (cytosol)
   Genes: Ppcdc
   Rhea 16793, 16796; KEGG R03269; MetaNetX MNXR103098

6. Pantetheine-phosphate adenylyltransferase, EC 2.7.7.3
   ATP + H+ + Pantetheine 4'-phosphate -> Dephospho-CoA + Diphosphate  (cytosol)
   Genes: Coasy
   Rhea 19803, 19802; KEGG R03035; MetaNetX MNXR95892

7. Dephospho-CoA kinase, EC 2.7.1.24
   ATP + Dephospho-CoA -> ADP + CoA + H+  (cytosol)
   Genes: Coasy
   Rhea 18248, 18245; KEGG R00130; MetaNetX MNXR97762

8. Pyrophasphatase (dephospho-CoA), EC 3.6.1.9
   Dephospho-CoA + H2O -> AMP + 2 H+ + Pantetheine 4'-phosphate  (cytosol)
   KEGG R03036; MetaNetX MNXR97763

9. Phosphopantothenate-cysteine ligase, EC 6.3.2.5
   D-4'-Phosphopantothenate + CTP + L-Cysteine -> N-((R)-4-Phosphopantothenoyl)-L-cysteine + CMP + H+ + Diphosphate  (cytosol)
   Rhea 19399, 19400; KEGG R04231; MetaNetX MNXR103119

10. Pantothenate kinase (mitochondrial), EC 2.7.1.33
   ATP + (R)-Pantothenate -> D-4'-Phosphopantothenate + ADP + H+  (mitochondria)
   Genes: Pank2
   Rhea 16376, 16375; KEGG R03018; MetaNetX MNXR103050

11. ATP:pantothenate 4-phosphotransferase Pantothenate and CoA biosynthesis EC:2.7.1.33, EC 2.7.1.34
   ATP + Pantetheine -> ADP + H+ + Pantetheine 4'-phosphate  (mitochondria)
   Rhea 22474, 22473; KEGG R02971; MetaNetX MNXR95885

12. Panthetheine phosphate adenylyltransferase, EC 2.7.7.3
   ATP + H+ + Pantetheine 4'-phosphate -> Dephospho-CoA + Diphosphate  (mitochondria)
   Rhea 19803, 19802; KEGG R03035; MetaNetX MNXR95892

13. Dephospho CoA kinase  mitochondrial, EC 2.7.1.24
   ATP + Dephospho-CoA -> ADP + CoA + H+  (mitochondria)
   Rhea 18248, 18245; KEGG R00130; MetaNetX MNXR97762

14. N-[(R)-4-Phosphopantothenoyl]-L-cysteine carboxy-lyase Pantothenate and CoA biosynthesis EC:4.1.1.36
   N-((R)-4-Phosphopantothenoyl)-L-cysteine + H+ <-> CO2 + Pantetheine 4'-phosphate  (mitochondria)
   Rhea 16793, 16796; KEGG R03269; MetaNetX MNXR103098

15. N-((R)-Pantothenoyl)-L-cysteine carboxy-lyase Pantothenate and CoA biosynthesis EC:4.1.1.30
   N-[(R)-pantothenoyl]-L-cysteinate + H+ <-> CO2 + Pantetheine  (cytosol)
   Rhea 15080, 15077; KEGG R02972; MetaNetX MNXR103047

16. ATP:pantetheine 4'-phosphotransferase, EC 2.7.1.34, 2.7.1.33
   ATP + Pantetheine -> ADP + H+ + Pantetheine 4'-phosphate  (cytosol)
   Rhea 22474, 22473; KEGG R02971; MetaNetX MNXR95885

17. [Acyl-carrier-protein] 4-pantetheine-phosphohydrolase Pantothenate and CoA biosynthesis EC:3.1.4.14
   Acyl carrier protein + H2O -> Apo-ACP + Pantetheine 4'-phosphate  (cytosol)
   MetaNetX MNXR95411

18. CoA:apo-[acyl-carrier-protein] pantetheinephosphotransferase Pantothenate and CoA biosynthesis EC:2.7.8.7
   Apo-ACP + CoA -> Acyl carrier protein + Adenosine 3',5'-bisphosphate  (cytosol)
   MetaNetX MNXR95403